Regulated entity: ZMYND11
Type: protein
Organism: Homo sapiens
Identifier: Q15326
Protein name: Zinc finger MYND domain-containing protein 11

Curated causal relations that act on it:
1. EMSY (BRCA2-interacting transcriptional repressor EMSY) up-regulates the activity of ZMYND11 by binding.
  Evidence (PMID 14651845; Homo sapiens, HeLa cell): The binding sites for HP1β and BS69 with EMSY abut each other, and are found directly adjacent to the ENT domain of EMSY. This demonstrates that EMSY has the capacity to contact directly at least two proteins which contain a Royal Family domain. Since this domain is found in proteins with a chromatin connection, we assume that EMSY functions, at least partly, in the regulation of chromatin.
2. ZHX1 (Zinc fingers and homeoboxes protein 1) down-regulates the activity of ZMYND11 by binding.
  Evidence (PMID 17127430; Homo sapiens, HEK-293 cell): Corepressor BS69 interacts with ZHX1, a member of the ZHX family having zinc-fingers and homeoboxes. Although BS69 was originally found as a corepressor interacting with ZHX1, BS69 was also found to function as a transcriptional activator in HEK293 cells, in which the activation required the MYND domain of BS69. Co-transfection of BS69 with a mutant form of ZHX1, which cannot interact with BS69, led to increase the transcriptional activation of BS69, suggesting that transcriptional activation mediated by BS69 is suppressed by ZHX1.